Subunit: FAT4
Organism: Homo sapiens

Complexes listed under this subunit:
FAT4, DCHS1 [PDB; PDB:8egx, PDB:8egw]